Regulon: FruR regulon
Organism: Staphylococcus aureus subsp. aureus N315
Source: RegPrecise 3
Regulator type: Transcription factor
Regulation mode: repressor
Size: 3 genes in 1 operons
Method: comparative genomics reconstruction; positions are relative to the first gene's start codon
Biological process: Fructose utilization
Effector: Fructose-6-phosphate
Regulator family: DeoR
Regulator locus tag: SA0653
Regulog: FruR - Staphylococcaceae

Regulated operons:
Operon fruR-fruB-fruA
  Sites: TGGGTGTTTGTGATTGTTTT at -83 (score 4.9); TGATTGTTTTTGGTAATTTA at -73 (score 5.3); TGGTAATTTATGATTGAAAA at -63 (score 5.6)
  fruR (SA0653): Transcriptional repressor of the fructose operon, DeoR family
  fruB (SA0654): 1-phosphofructokinase (EC 2.7.1.56)
  fruA (SA0655): PTS system, fructose-specific IIA component (EC 2.7.1.69) / PTS system, fructose-specific IIB component (EC 2.7.1.69) / PTS system, fructose-specific IIC component (EC 2.7.1.69)
